RHEA:71563: 5-aminomethyl-dUMP in DNA + acetyl-CoA = 5-acetylaminomethyl-dUMP in DNA + CoA + H(+)

Participants:
- 5-aminomethyl-dUMP in DNA: GENERIC:18044; reactive part 5-aminomethyl-dUMP residue (CHEBI:190926)
- acetyl-CoA [acetyl-CoA(4−)]: CHEBI:57288; formula C23H34N7O17P3S, charge -4; SMILES CC(=O)SCCNC(=O)CCNC(=O)[C@H](O)C(C)(C)COP(=O)([O-])OP(=O)([O-])OC[C@H]1O[C@@H](n2cnc3c(N)ncnc32)[C@H](O)[C@@H]1OP(=O)([O-])[O-]
- 5-acetylaminomethyl-dUMP in DNA: GENERIC:18048; reactive part 5-acetylaminomethyl-dUMP residue (CHEBI:190928)
- CoA [coenzyme A(4−)]: CHEBI:57287; formula C21H32N7O16P3S, charge -4; SMILES CC(C)(COP(=O)([O-])OP(=O)([O-])OC[C@H]1O[C@@H](n2cnc3c(N)ncnc32)[C@H](O)[C@@H]1OP(=O)([O-])[O-])[C@@H](O)C(=O)NCCC(=O)NCCS
- H(+) [hydron]: CHEBI:15378; formula H, charge 1; SMILES [H+]
Reaction SMILES (left to right): *O[C@H]1C[C@H](N2C=C(C[NH3+])C(=O)NC2=O)O[C@@H]1COP(*)(=O)[O-].CC(=O)SCCNC(=O)CCNC(=O)[C@H](O)C(C)(C)COP(=O)([O-])OP(=O)([O-])OC[C@H]1O[C@@H](N2C=NC3=C2N=CN=C3N)[C@H](O)[C@@H]1OP(=O)([O-])[O-]>>*O[C@H]1C[C@H](N2C=C(CNC(C)=O)C(=O)NC2=O)O[C@@H]1COP(*)(=O)[O-].CC(C)(COP(=O)([O-])OP(=O)([O-])OC[C@H]1O[C@@H](N2C=NC3=C2N=CN=C3N)[C@H](O)[C@@H]1OP(=O)([O-])[O-])[C@@H](O)C(=O)NCCC(=O)NCCS.[H+]
Status: approved, chemically balanced.

Enzymes curated in Swiss-Prot (1 proteins, 1 organisms):
- Pseudomonas phage PaMx11: gp48, 5-NmdU N-acetyltransferase (A0A0S0MX59; experimental; PMID:34522950)

Literature: PMID:34522950
